Illustration of E3 ligases and DUBs that regulate extrinsic pathway of Apoptosis
Delineating Crosstalk Mechanisms of the Ubiquitin Proteasome System That Regulate Apoptosis. Ishita Gupta, et al. Front Cell Dev Biol. 2018;6:11. PMC5811474, F4

Illustration of E3 ligases and DUBs that regulate extrinsic pathway of Apoptosis. Signaling molecule such as Fas ligand, TNF (Tumor necrosis factor) and TRAIL (TNF related apoptosis-inducing ligand) bind to the transmembrane death receptors like FasR, TNFR, death receptor 4/5, respectively to induce the extrinsic apoptosis pathways. TNF extrinsic apoptosis pathway is initiated by binding of TNF ligand to it two cognate surface receptors, TNF-R1 and TNF-R2. Ligand binding to TNF-R1 results in the dissociation of the SODD (silencer of death domains) from the cytoplasmic tail of TNF-R1 and this facilitates recruitment of adaptor protein TRADD (TNFR1-associated death domain protein). This association further leads to the recruitment of FADD (Fas-associated death domain protein), TRAF2 (TNFR-associated factor 2), TRAF5, RIP (receptor-interacting protein), and c-IAP1/2 (cyto inhibitor of apoptosis proteins) and forms a DISC (death-inducing signaling complex). DISC mediates the enrolment of additional proteins such as the initiator caspase, procaspase-8, which, then proteolytically cleaved, releases an active form of caspase-8, which further activates the effector caspase-3 and 7 and leads to the apoptosis. Activation of caspase-8 is regulated by c-FLIP (cellular Fas-associated death domain-like interleukin 1β-converting enzyme inhibitory protein), a catalytically inactive homolog of caspase 8 that interacts with procaspase-8. Several IAPs (inhibitors of apoptosis) also regulate apoptosis by interacting with TRAF2. Similarly, when Fas protein binds to FasL, it promotes the recruitment of FADD adaptor protein that has DD (Death domain) and DED (Death effector domain) that associate with caspase-8 and 10 and forms a DISC (Hongmei, ). Later, apoptosis is preceded just same as in TNF signaling. Several ubiquitin ligases and DUBs that are involved in the pathway and critically regulating the apoptosis are shown as red ovals.

Possible Homo sapiens genes, matched automatically to the figure's text: FAS, PAK4, USP8, TRAF2, ITCH, TRAF7, XIAP, FADD, SH3RF2, TRADD
